# Joubert Syndrome (SMP0000582, PW000558)

Organism: Homo sapiens
Category: Metabolite Pathway / Disease

## Summary
Joubert syndrome is a condition in which brain development is not completed as it should be, including the lack or underdevelopment of the part of the brain that regulates balance and coordination and an abnormal brain stem. The symptoms affect a variety of body parts in the patient, including apnea, ataxia brought on by hypotonia, abnormal eye movements and intellectual disability. Many different gene mutations are responsible for Joubert syndrome, all of the proteins created from these genes affecting the cilia that are found on the cell surface. It can be confirmed through its hallmark molar tooth imprint that shows up on brain scans of the patient, a visualization of the malformed brain stem and cerebellar vermis.

## Proteins
Phosphatidylinositol 4-kinase alpha (PI4KA, P42356); CDP-diacylglycerol--inositol 3-phosphatidyltransferase (CDIPT, O14735); Phosphatidylinositol 3,4,5-trisphosphate 3-phosphatase and dual-specificity protein phosphatase PTEN (PTEN, P60484); 72 kDa inositol polyphosphate 5-phosphatase (INPP5E, Q9NRR6); Synaptojanin-1 (SYNJ1, O43426); Activating molecule in BECN1-regulated autophagy protein 1 (AMBRA1, Q9C0C7); Polyphosphoinositide phosphatase (FIG4, Q92562); Type II inositol 3,4-bisphosphate 4-phosphatase (INPP4B, O15327); EGFR protein (EGFR, Q504U8); Beclin-1 (BECN1, Q14457); Phosphoinositide 3-kinase regulatory subunit 4 (PIK3R4, Q99570); Phosphatidylinositol-5-phosphate 4-kinase type-2 alpha (PIP4K2A, P48426); Receptor tyrosine-protein kinase erbB-2 (ERBB2, P04626); Phosphatidylinositol 4-phosphate 5-kinase type-1 alpha (PIP5K1A, Q99755); Protein VAC14 homolog (VAC14, Q08AM6); Phosphatidylinositol 3,4,5-trisphosphate 5-phosphatase 1 (INPP5D, Q92835); Phosphatidylinositol-4-phosphate 3-kinase C2 domain-containing subunit alpha (PIK3C2A, O00443); Phosphatidylinositol 3-kinase regulatory subunit alpha (PIK3R1, P27986); Phosphatidylinositol 3-kinase catalytic subunit type 3 (PIK3C3, Q8NEB9); 1-phosphatidylinositol 4,5-bisphosphate phosphodiesterase beta-1 (PLCB1, Q9NQ66); Phosphatidylinositol-4,5-bisphosphate 3-kinase catalytic subunit delta isoform (PIK3CD, O00329); 1-phosphatidylinositol-3-phosphate 5-kinase (PIKFYVE, Q9Y2I7)

## Metabolites
Adenosine diphosphate; Adenosine triphosphate; CDP-DG(16:0/18:1(9Z)); Cytidine monophosphate; DG(16:0/18:1(9Z)/0:0); Inositol 1,4,5-trisphosphate; PI(16:0/18:1(9Z)); PIP(18:1(9Z)/16:0); PIP2(16:0/18:1(9Z)); PIP2[4,5](16:0/18:1(9Z)); PIP3(16:0/18:1(9Z)); PIP[4'](16:0/18:1(9Z)); PIP[5'](16:0/18:1(9Z)); Phosphate; Water; myo-Inositol

## Steps
1. myo-Inositol + CDP-DG(16:0/18:1(9Z)) => Cytidine monophosphate + PI(16:0/18:1(9Z)); enzyme: CDP-diacylglycerol--inositol 3-phosphatidyltransferase (CDIPT); EC 2.7.8.11; in Cell Membrane
2. Adenosine triphosphate + PI(16:0/18:1(9Z)) => PIP(18:1(9Z)/16:0) + Adenosine diphosphate; enzyme: Phosphatidylinositol 4,5-bisphosphate 3-kinase catalytic subunit alpha isoform (PIK3CD, PIK3R1); EC 2.7.1.153; in Cell Membrane
3. PIP(18:1(9Z)/16:0) + Water => Phosphate + PI(16:0/18:1(9Z)); enzyme: Synaptojanin-1 (SYNJ1); EC 3.1.3.36; in Cell Membrane
4. Adenosine triphosphate + PI(16:0/18:1(9Z)) => PIP(18:1(9Z)/16:0) + Adenosine diphosphate; enzyme: Phosphatidylinositol 3-kinase catalytic subunit type 3 (PIK3C3, PIK3R4, AMBRA1, BECN1); EC 2.7.1.137; in Cell Membrane
5. Adenosine triphosphate + PIP(18:1(9Z)/16:0) => PIP2(16:0/18:1(9Z)) + Adenosine diphosphate; enzyme: Phosphatidylinositol-5-phosphate 4-kinase type-2 alpha (PIP4K2A); EC 2.7.1.149; in Cytosol
6. PIP2(16:0/18:1(9Z)) + Adenosine triphosphate => Adenosine diphosphate + PIP3(16:0/18:1(9Z)); enzyme: Phosphatidylinositol 4-phosphate 5-kinase type-1 alpha (PIP5K1A); EC 2.7.1.68; in Cell Membrane
7. PIP3(16:0/18:1(9Z)) + Water => PIP2(16:0/18:1(9Z)) + Phosphate; enzyme: Synaptojanin-1 (SYNJ1); EC 3.1.3.36; in Cell Membrane
8. PIP2(16:0/18:1(9Z)) + Water => Phosphate + PIP(18:1(9Z)/16:0); enzyme: Type II inositol 3,4-bisphosphate 4-phosphatase (INPP4B); EC 3.1.3.66; in Cytosol
9. PIP(18:1(9Z)/16:0) + Adenosine triphosphate => PIP2(16:0/18:1(9Z)) + Adenosine diphosphate; enzyme: 1-phosphatidylinositol 3-phosphate 5-kinase (FIG4, VAC14, PIKFYVE); EC 2.7.1.150; in Cell Membrane
10. PIP2(16:0/18:1(9Z)) + Water => PIP(18:1(9Z)/16:0) + Phosphate; enzyme: Synaptojanin-1 (SYNJ1); EC 3.1.3.36; in Cell Membrane
11. PIP(18:1(9Z)/16:0) + Adenosine triphosphate => PIP2(16:0/18:1(9Z)) + Adenosine diphosphate; enzyme: Phosphatidylinositol 4-phosphate 5-kinase type-1 alpha (PIP5K1A); EC 2.7.1.68; in Cell Membrane
12. PIP3(16:0/18:1(9Z)) + Water => PIP2(16:0/18:1(9Z)) + Phosphate; enzyme: 72 kDa inositol polyphosphate 5-phosphatase (INPP5E); EC 3.1.3.36; in Cell Membrane
13. PIP3(16:0/18:1(9Z)) + Water => PIP2(16:0/18:1(9Z)) + Phosphate; enzyme: Phosphatidylinositol 3,4,5-trisphosphate 5-phosphatase 1 (INPP5D); EC 3.1.3.86; in Cell Membrane
14. PIP3(16:0/18:1(9Z)) + Water => Phosphate + PIP2[4,5](16:0/18:1(9Z)); enzyme: Phosphatidylinositol 3,4,5-trisphosphate 3-phosphatase and dual-specificity protein phosphatase PTEN (PTEN); in Cell Membrane
15. PIP2[4,5](16:0/18:1(9Z)) + Water => Phosphate + PIP[5'](16:0/18:1(9Z)); enzyme: Phosphatidylinositol 3,4,5-trisphosphate 5-phosphatase 1 (INPP5D); EC 3.1.3.86; in Cell Membrane
16. PIP[5'](16:0/18:1(9Z)) + Water => Phosphate + PI(16:0/18:1(9Z)); enzyme: Synaptojanin-1 (SYNJ1); EC 3.1.3.36; in Cell Membrane
17. Adenosine triphosphate + PI(16:0/18:1(9Z)) => Adenosine diphosphate + PIP[5'](16:0/18:1(9Z)); enzyme: Polyphosphoinositide phosphatase (FIG4, VAC14, PIKFYVE); EC 3.1.3.-; in Cell Membrane
18. PIP[5'](16:0/18:1(9Z)) + Adenosine triphosphate => Adenosine diphosphate + PIP2[4,5](16:0/18:1(9Z)); enzyme: Phosphatidylinositol-5-phosphate 4-kinase type-2 alpha (PIP4K2A); EC 2.7.1.149; in Cell Membrane
19. PIP2[4,5](16:0/18:1(9Z)) + Water => PIP[4'](16:0/18:1(9Z)) + Phosphate; enzyme: 72 kDa inositol polyphosphate 5-phosphatase (INPP5E); EC 3.1.3.36; in Cell Membrane
20. PIP[4'](16:0/18:1(9Z)) + Water => Phosphate + PI(16:0/18:1(9Z)); enzyme: Synaptojanin-1 (SYNJ1); EC 3.1.3.36; in Cell Membrane
21. Adenosine triphosphate + PI(16:0/18:1(9Z)) => Adenosine diphosphate + PIP[5'](16:0/18:1(9Z)); enzyme: Phosphatidylinositol 4-phosphate 5-kinase type-1 alpha (PIP5K1A); EC 2.7.1.68; in Cell Membrane
22. Adenosine triphosphate + PI(16:0/18:1(9Z)) => PIP[4'](16:0/18:1(9Z)) + Adenosine diphosphate; enzyme: Phosphatidylinositol 4-kinase alpha (PI4KA); EC 2.7.1.67; in Cell Membrane
23. PIP[4'](16:0/18:1(9Z)) + Adenosine triphosphate => PIP2(16:0/18:1(9Z)) + Adenosine diphosphate; enzyme: Phosphatidylinositol 4,5-bisphosphate 3-kinase catalytic subunit alpha isoform (PIK3CD, PIK3R1); EC 2.7.1.153; in Cell Membrane
24. PIP[4'](16:0/18:1(9Z)) + Adenosine triphosphate => PIP2(16:0/18:1(9Z)) + Adenosine diphosphate; enzyme: Phosphatidylinositol 4-phosphate 3-kinase C2 domain-containing subunit alpha (EGFR, PIK3C2A, ERBB2); EC 2.7.1.154; in Cell Membrane
25. PIP[4'](16:0/18:1(9Z)) + Adenosine triphosphate => Adenosine diphosphate + PIP2[4,5](16:0/18:1(9Z)); enzyme: Phosphatidylinositol 4-phosphate 5-kinase type-1 alpha (PIP5K1A); EC 2.7.1.68; in Cell Membrane
26. PIP2[4,5](16:0/18:1(9Z)) + Water => PIP[4'](16:0/18:1(9Z)) + Phosphate; enzyme: Synaptojanin-1 (SYNJ1); EC 3.1.3.36; in Cell Membrane
27. PIP2[4,5](16:0/18:1(9Z)) + Water => PIP[4'](16:0/18:1(9Z)) + Phosphate; enzyme: Phosphatidylinositol 3,4,5-trisphosphate 5-phosphatase 1 (INPP5D); EC 3.1.3.86; in Cell Membrane
28. PIP2[4,5](16:0/18:1(9Z)) + Adenosine triphosphate => Adenosine diphosphate + PIP3(16:0/18:1(9Z)); enzyme: Phosphatidylinositol 4,5-bisphosphate 3-kinase catalytic subunit alpha isoform (PIK3CD, PIK3R1); EC 2.7.1.153; in Cell Membrane
29. PIP2[4,5](16:0/18:1(9Z)) + Water => DG(16:0/18:1(9Z)/0:0) + Inositol 1,4,5-trisphosphate; enzyme: 1-phosphatidylinositol 4,5-bisphosphate phosphodiesterase beta-1 (PLCB1); EC 3.1.4.11; in Cell Membrane

## Linked pathways
Inositol Phosphate Metabolism (SMP0000462) via myo-Inositol, Inositol 1,4,5-trisphosphate

## References
PMID 1341417, PMID 11493657, PMID 10187762, PMID 15979509, PMID 15481814, PMID 11926986, PMID 19196244, PMID 19580826, PMID 11395417, PMID 9407135, PMID 14702039, PMID 15616553, PMID 23804563